SynGO synapse annotation of Gphn
Organism: Rattus norvegicus
Type: Gene Ontology causal activity model
Rationale: The figure documents postsynaptic localization of gephyrin immunoreactivity (nanogold) in glycinergic spinal cord synapses.. Experimental description: This study was performed on Sprague-Dawley rat (Iffa- Credo, France) cervical spinal cords of embryonic (E), postnatal (P, P0, P5, P10, P15), and adult animals. p. 360
Gene products: Gphn

Annotated activities:
1. activity of Gphn [electron microscopy, immunodetection assay: PMID 9714149]
   occurs in: postsynaptic specialization, intracellular component (part of glycinergic synapse (part of spinal cord)) [PMID 9714149]